# Propofol (JAN/USP/INN)
KEGG drug D00549
Also called: Diprivan (TN)

Properties:
  Formula: C12H18O
  Exact mass: 178.1358
  Mol weight: 178.27

Efficacy:
  Anesthetic (intravenous), GABA-A receptor agonist

Pathways of the targets:
  Neuroactive ligand-receptor interaction (hsa04080)
  GABAergic synapse (hsa04727)

Class:
  Neuropsychiatric agent
  DG01567  GABA-A receptor agonist
  DG02030  Anesthetics
  DG02027  General anesthetics

Classification:
  Anatomical Therapeutic Chemical (ATC) classification > N NERVOUS SYSTEM > N01 ANESTHETICS > N01A ANESTHETICS, GENERAL > N01AX Other general anesthetics > N01AX10 Propofol
  Therapeutic category of drugs in Japan > 1  Agents affecting nervous system and sensory organs > 11  Agents affecting central nervous system > 111  General anesthetics > 1119  Others
  Drug groups > Neuropsychiatric agent > DG01567  GABA-A receptor agonist > DG00797  Propofol
  Drug groups > Neuropsychiatric agent > DG02030  Anesthetics > DG02027  General anesthetics > DG00797  Propofol
  Target-based classification of drugs > Ion channels > Ligand-gated ion channels > GABA (ionotropic) > GABR
  Prodrugs [br08324.html]

Comment:
  Isopropylphenol derivative
  Same as: C07523
  Therapeutic category: 1119
  ATC code: N01AX10
  Chemical structure group: DG00797
  Product (DG00797): D00549<JP/US>

Cross-references:
  CAS: 2078-54-8
  PubChem: 7847615
  ChEBI: 44915
  PDB-CCD: PFL[PDBj]
  LigandBox: D00549
  J-GLOBAL: J102.606B
